Organism: Saccharomyces cerevisiae S288C
EC: 1.14.14.-
General function: Secondary metabolites biosynthesis, transport and catabolism
Specific function: Involved in spore wall maturation. Thought to catalyze the oxidation of tyrosine residues in the formation of LL- dityrosine a precursor of the spore wall

Gene Ontology:
Function: ion binding; cation binding; metal ion binding; transition metal ion binding; catalytic activity; oxidoreductase activity; heme binding; electron carrier activity; iron ion binding; monooxygenase activity; binding
Process: oxidation reduction; metabolic process

References:
PMID 2249774, PMID 9169867, PMID 8183942

Protein: Cytochrome P450-DIT2 (DIT2, YDR402C, UniProt P21595)